# Gcdh, glutaryl-CoA dehydrogenase (Rattus norvegicus)

Lipid-related gene in the LIPID MAPS Proteome Database (LMP013519). Gene ID 364975. UniProt D3ZT90.

Alternate names: glutaryl-CoA dehydrogenase, mitochondrial; glutaryl-Coenzyme A dehydrogenase;
Map Location: 19q11
Similarity: Belongs to the acyl-CoA dehydrogenase family
KEGG pathways: Fatty acid degradation; Lysine degradation; Lysine degradation, lysine => saccharopine => acetoacetyl-CoA; Metabolic pathways; Tryptophan metabolism
Reactome pathways: Lysine catabolism; Metabolism; Metabolism of amino acids and derivatives
GO function: fatty-acyl-CoA binding (IDA); flavin adenine dinucleotide binding (IDA); glutaryl-CoA dehydrogenase activity (IDA)
GO process: acyl-CoA metabolic process (IDA); fatty acid oxidation (IDA); fatty-acyl-CoA biosynthetic process (IDA)
GO component: mitochondrial inner membrane (IEA); mitochondrion (IDA)
Domains: Acyl-CoA dehydrogenase, conserved site; Acyl-CoA dehydrogenase/oxidase C-terminal; Acyl-CoA dehydrogenase/oxidase, N-terminal; Acyl-CoA dehydrogenase/oxidase, N-terminal and middle domain; Acyl-CoA oxidase/dehydrogenase, central domain